Ankrah2021 - Genome scale metabolic model of Drosophila gut microbe Acetobacter pomorum (BioModels MODEL2002040003): Cardiolipin Biosynthesis
Organism: Acetobacter pomorum
28 reactions and 4 genes.

1. CDP-diacylglycerol synthetase (n-C12:0) (DASYN120), EC 2.7.7.41
   CTP + H+ + 1,2-didodecanoyl-sn-glycerol 3-phosphate ⇌ CDP-1,2-didodecanoylglycerol + Diphosphate  (cytoplasm)
   Genes: ApDm4_2666

2. Phosphatidylglycerol synthase (n-C12:0) (PGSA120), EC 2.7.8.5
   CDP-1,2-didodecanoylglycerol + Glycerol 3-phosphate ⇌ CMP + H+ + Phosphatidylglycerophosphate (didodecanoyl, n-C12:0)  (cytoplasm)
   Genes: ApDm4_0734

3. Phosphatidylglycerol phosphate phosphatase (n-C14:0) (PGPP120), EC 3.1.3.27
   H2O + Phosphatidylglycerophosphate (didodecanoyl, n-C12:0) → Phosphatidylglycerol (didodecanoyl, n-C12:0) + Phosphate  (cytoplasm)
   Genes: ApDm4_0606

4. Cardiolipin synthase (n-C12:0) (CLPNS120), EC 2.7.8.-
   2 Phosphatidylglycerol (didodecanoyl, n-C12:0) ⇌ cardiolipin (tetradodecanoyl, n-C12:0) + Glycerol  (cytoplasm)
   Genes: ApDm4_0619

5. Cardiolipin synthase (n-C14:0) (CLPNS140), EC 2.7.8.-
   2 Phosphatidylglycerol (ditetradecanoyl, n-C14:0) ⇌ cardiolipin (tetratetradecanoyl, n-C14:0) + Glycerol  (cytoplasm)
   Genes: ApDm4_0619

6. CLPNS141, EC 2.7.8.-
   2 Phosphatidylglycerol (ditetradec-7-enoyl, n-C14:1) ⇌ cardiolipin (tetratetradec-7-enoyl, n-C14:1) + Glycerol  (cytoplasm)
   Genes: ApDm4_0619

7. Cardiolipin synthase (n-C16:0) (CLPNS160), EC 2.7.8.-
   2 Phosphatidylglycerol (dihexadecanoyl, n-C16:0) ⇌ cardiolipin (tetrahexadecanoyl, n-C16:0) + Glycerol  (cytoplasm)
   Genes: ApDm4_0619

8. Cardiolipin synthase (n-C16:1) (CLPNS161), EC 2.7.8.-
   2 Phosphatidylglycerol (dihexadec-9-enoyl, n-C16:1) ⇌ cardiolipin (tetrahexadec-9-enoyl, n-C16:1) + Glycerol  (cytoplasm)
   Genes: ApDm4_0619

9. Cardiolipin synthase (n-C18:0) (CLPNS180), EC 2.7.8.-
   2 Phosphatidylglycerol (dioctadecanoyl, n-C18:0) ⇌ cardiolipin (tetraoctadecanoyl, n-C18:0) + Glycerol  (cytoplasm)
   Genes: ApDm4_0619

10. Cardiolipin synthase (n-C18:1) (CLPNS181), EC 2.7.8.-
   2 Phosphatidylglycerol (dioctadec-11-enoyl, n-C18:1) ⇌ cardiolipin (tetraoctadec-11-enoyl, n-C18:1) + Glycerol  (cytoplasm)
   Genes: ApDm4_0619

11. CDP-diacylglycerol synthetase (n-C14:0) (DASYN140), EC 2.7.7.41
   CTP + H+ + 1,2-ditetradecanoyl-sn-glycerol 3-phosphate ⇌ CDP-1,2-ditetradecanoylglycerol + Diphosphate  (cytoplasm)
   Genes: ApDm4_2666

12. Phosphatidylglycerol synthase (n-C14:0) (PGSA140), EC 2.7.8.5
   CDP-1,2-ditetradecanoylglycerol + Glycerol 3-phosphate ⇌ CMP + H+ + Phosphatidylglycerophosphate (ditetradecanoyl, n-C14:0)  (cytoplasm)
   Genes: ApDm4_0734

13. Phosphatidylglycerol phosphate phosphatase (n-C14:0) (PGPP140), EC 3.1.3.27
   H2O + Phosphatidylglycerophosphate (ditetradecanoyl, n-C14:0) → Phosphatidylglycerol (ditetradecanoyl, n-C14:0) + Phosphate  (cytoplasm)
   Genes: ApDm4_0606

14. CDP-diacylglycerol synthetase (n-C14:1) (DASYN141), EC 2.7.7.41
   CTP + H+ + 1,2-ditetradec-7-enoyl-sn-glycerol 3-phosphate ⇌ CDP-1,2-ditetradec-7-enoylglycerol + Diphosphate  (cytoplasm)
   Genes: ApDm4_2666

15. Phosphatidylglycerol synthase (n-C14:1) (PGSA141), EC 2.7.8.5
   CDP-1,2-ditetradec-7-enoylglycerol + Glycerol 3-phosphate ⇌ CMP + H+ + Phosphatidylglycerophosphate (ditetradec-7-enoyl, n-C14:1)  (cytoplasm)
   Genes: ApDm4_0734

16. Phosphatidylglycerol phosphate phosphatase (n-C14:1) (PGPP141), EC 3.1.3.27
   H2O + Phosphatidylglycerophosphate (ditetradec-7-enoyl, n-C14:1) → Phosphatidylglycerol (ditetradec-7-enoyl, n-C14:1) + Phosphate  (cytoplasm)
   Genes: ApDm4_0606

17. CDP-diacylglycerol synthetase (n-C16:0) (DASYN160), EC 2.7.7.41
   CTP + H+ + 1,2-dihexadecanoyl-sn-glycerol 3-phosphate ⇌ CDP-1,2-dihexadecanoylglycerol + Diphosphate  (cytoplasm)
   Genes: ApDm4_2666

18. Phosphatidylglycerol synthase (n-C16:0) (PGSA160), EC 2.7.8.5
   CDP-1,2-dihexadecanoylglycerol + Glycerol 3-phosphate ⇌ CMP + H+ + Phosphatidylglycerophosphate (dihexadecanoyl, n-C16:0)  (cytoplasm)
   Genes: ApDm4_0734

19. Phosphatidylglycerol phosphate phosphatase (n-C16:0) (PGPP160), EC 3.1.3.27
   H2O + Phosphatidylglycerophosphate (dihexadecanoyl, n-C16:0) → Phosphatidylglycerol (dihexadecanoyl, n-C16:0) + Phosphate  (cytoplasm)
   Genes: ApDm4_0606

20. CDP-diacylglycerol synthetase (n-C16:1) (DASYN161), EC 2.7.7.41
   CTP + H+ + 1,2-dihexadec-9-enoyl-sn-glycerol 3-phosphate ⇌ CDP-1,2-dihexadec-9-enoylglycerol + Diphosphate  (cytoplasm)
   Genes: ApDm4_2666

21. Phosphatidylglycerol synthase (n-C16:1) (PGSA161), EC 2.7.8.5
   CDP-1,2-dihexadec-9-enoylglycerol + Glycerol 3-phosphate ⇌ CMP + H+ + Phosphatidylglycerophosphate (dihexadec-9-enoyl, n-C16:1)  (cytoplasm)
   Genes: ApDm4_0734

22. Phosphatidylglycerol phosphate phosphatase (n-C16:1) (PGPP161), EC 3.1.3.27
   H2O + Phosphatidylglycerophosphate (dihexadec-9-enoyl, n-C16:1) → Phosphatidylglycerol (dihexadec-9-enoyl, n-C16:1) + Phosphate  (cytoplasm)
   Genes: ApDm4_0606

23. CDP-diacylglycerol synthetase (n-C18:0) (DASYN180), EC 2.7.7.41
   CTP + H+ + 1,2-dioctadecanoyl-sn-glycerol 3-phosphate ⇌ CDP-1,2-dioctadecanoylglycerol + Diphosphate  (cytoplasm)
   Genes: ApDm4_2666

24. Phosphatidylglycerol synthase (n-C18:0) (PGSA180), EC 2.7.8.5
   CDP-1,2-dioctadecanoylglycerol + Glycerol 3-phosphate ⇌ CMP + H+ + Phosphatidylglycerophosphate (dioctadecanoyl, n-C18:0)  (cytoplasm)
   Genes: ApDm4_0734

25. Phosphatidylglycerol phosphate phosphatase (n-C18:0) (PGPP180), EC 3.1.3.27
   H2O + Phosphatidylglycerophosphate (dioctadecanoyl, n-C18:0) → Phosphatidylglycerol (dioctadecanoyl, n-C18:0) + Phosphate  (cytoplasm)
   Genes: ApDm4_0606

26. CDP-diacylglycerol synthetase (n-C18:1) (DASYN181), EC 2.7.7.41
   CTP + H+ + 1,2-dioctadec-11-enoyl-sn-glycerol 3-phosphate ⇌ CDP-1,2-dioctadec-11-enoylglycerol + Diphosphate  (cytoplasm)
   Genes: ApDm4_2666

27. Phosphatidylglycerol synthase (n-C18:1) (PGSA181), EC 2.7.8.5
   CDP-1,2-dioctadec-11-enoylglycerol + Glycerol 3-phosphate ⇌ CMP + H+ + Phosphatidylglycerophosphate (dioctadec-11-enoyl, n-C18:1)  (cytoplasm)
   Genes: ApDm4_0734

28. Phosphatidylglycerol phosphate phosphatase (n-C18:1) (PGPP181), EC 3.1.3.27
   H2O + Phosphatidylglycerophosphate (dioctadec-11-enoyl, n-C18:1) → Phosphatidylglycerol (dioctadec-11-enoyl, n-C18:1) + Phosphate  (cytoplasm)
   Genes: ApDm4_0606

Genes: ApDm4_2666, ApDm4_0734, ApDm4_0606, ApDm4_0619